Organism: Homo sapiens

Regulation collected from pathway and interaction resources:
HCRT (Hypocretin neuropeptide precursor) activates [this gene product] [CellChatDB, CellPhoneDB, CellTalkDB, Fantom5, Guide2Pharma, HPMR, HPRD, KEGG, Kirouac2010, Ramilowski2015, SIGNOR, STRING, Wang, connectomeDB2020, iTALK, scConnect; PMID 10498827, 11162621, 11250867, 11266181, 11403934, 12208495, 12606634, 12702704, 14691055, 18599270, 21362456, 9491897, 17115071, 18488139, 20002100, 21718304, 22550093, 26582739, 11205421, 15271651]
CNR1 (Cannabinoid receptor 1) activates [this gene product] [HPRD, SIGNOR; PMID 12690115, 29751001]
SRC (Proto-oncogene tyrosine-protein kinase Src) acts on [this gene product] [PhosphoSite, iPTMnet; PMID 18198212]
Signalling regulators without a cited paper, each activates [this gene product]: PPOX [KEGG]
AR (Androgen receptor) regulates transcription of [this gene product] [HTRIdb; PMID 20610535]
Phosphorylation at Tyr358 by SRC [PhosphoSite]

Intercellular roles and location: cell surface, extracellular, intracellular, plasma membrane, plasma membrane transmembrane, receptor, transmembrane

Target: HCRTR1
Identifier: O43613
Protein name: Orexin/Hypocretin receptor type 1